Text mining of the figure suggests these Homo sapiens genes: ELL2, ZNF331, POR, 107966124, AIP, LTF

Caption: Ingenuity pathway analysis networks related to neurological disease are presented in this figure (A,B). Pathway analysis was performed using Ingenuity Pathway Analysis (IPA) software (QIAGEN Inc., https://www.qiagenbioinformatics.com/products/ingenuitypathway-analysis) by loading 366 probe sets that were differentially expressed with HCA.
Paper: Histological Chorioamnionitis Induces Differential Gene Expression in Human Cord Blood Mononuclear Leukocytes from Term Neonates. Suhita Gayen nee’ Betal, et al. Sci Rep. 2019;9:5862. PMC6458165, Figure 2
Pathway figure: Ingenuity pathway analysis networks related to neurological disease are presented in this figure (A,B)
